Pathway figure: Modulating factors dominating LNP‐induced inflammatory outcomes
Paper: Decoding Undesirable Inflammatory Responses of Nucleic Acid‐Delivering Lipid Nanoparticles. Ruimin Hu, et al. Adv Sci (Weinh). 2026 Jun;13(33). PMC13271621, F2
Automatic matches of the figure's words to Homo sapiens gene names (unchecked): PRKAR1A, PRKAR1B, PRKAR2A, PRKAR2B, PRKACA, PRKACB, PRKACG, TNF, SMN1, NUSAP1, LNPK, LINC00689, APOE, CXCL10, CD40LG, PARTICL

Caption: Modulating factors dominating LNP‐induced inflammatory outcomes. (a) Structural properties of LNPs and their association with inflammatory activation. The immunogenicity of LNPs is intrinsically governed by their structural parameters: Particle size dictates immune cell recognition and organ targeting, thereby modulating inflammatory response location and intensity; Surface charge indirectly regulates inflammation through protein corona composition and immune cell uptake efficiency; The pKa of ionizable lipids determines endosomal escape efficiency and membrane perturbation extent, serving as a critical determinant of immunogenicity threshold. (b) Impact of administration routes on inflammatory responses. Delivery routes determine the immune milieu of initial LNP exposure, driving distinct inflammatory outcomes: Intramuscular/subcutaneous injection mainly causes local inflammation, which is often manifested as redness and pain at the injection site, with mild systemic effects; Intravenous injection leads to systemic LNP distribution, which may potentiate robust inflammation (such as fever and cytokine release) and complement‐mediated pseudoallergy risk; Intranasal administration tends to activate mucosal immunity, which is beneficial to defense against respiratory tract infections, with minimal systemic inflammation. (c) Regulation of inflammatory responses by tissue‐specific biodistribution patterns. LNP biodistribution dictates organ‐specific inflammatory responses: ApoE‐mediated liver targeting promotes hepatocyte uptake, establishing the liver as the primary inflammatory site with associated hepatotoxicity (e.g., transaminitis); Extrahepatic targeting (e.g., spleen, lung, brain tissues) through non‐ApoE‐mediated/non‐liver targeting pathways circumvents systemic inflammation but may trigger tissue‐specific immunotoxicities
